Photosensitive Trichothiodystrophy
Organism: Homo sapiens
Source: DisGeNet, disease

Members (2):
1. ERCC2, MPLKIP